Pathway figure: MOLECULAR AND CELLULAR MECHANISMS OF THE ANABOLIC EFFECT OF INTERMITTENT PTH
Paper: MOLECULAR AND CELLULAR MECHANISMS OF THE ANABOLIC EFFECT OF INTERMITTENT PTH. Robert L. Jilka. Bone. ;40(6):1434-1446. PMC1995599, Figure 2
Candidate Homo sapiens genes, from OCR of the figure and alias matching: PTH, BAD, SMURF1, RUNX2

Caption: The upper panel depicts PTH-activated survival pathways, and the negative feedback on these pathways caused by stimulation of Runx2 degradation. The lower panel depicts the transient anti-apoptotic signaling and the changes in Runx2 that occur upon each injection of PTH. The net result is a temporary delay in osteoblast apoptosis. As injected PTH disappears from the circulation, Runx2 returns to basal levels and the cells are positioned to generate another episode of anti-apoptotic signaling in response to a subsequent injection. With sustained PTH elevation, on the other hand, the negative feedback pathway remains active, and further anti-apoptosis signaling is abrogated.
